Caption: Pathway of the TCA cycle. The unigenes annotated by KEGG are marked with a green background. Blue and red borders mark DEGs.
Paper: Identification of Pyruvate Dehydrogenase E1 as a Potential Target against Magnaporthe oryzae through Experimental and Theoretical Investigation. Yuejuan Li, et al. Int J Mol Sci. 2021 May;22(10):5163. PMC8153330, F1
Pathway figure: Identification of Pyruvate Dehydrogenase E1 as a Potential Target against Magnaporthe oryzae through Experimental and Theoretical Investigation
